fetuin glycopeptide I
KEGG glycan G01552
Also called: (GlcNAc)5 (Man)3 (Asn)1

[Properties]
- Mass: 1502.4 (Asn)
- Composition: (GlcNAc)5 (Man)3 (Asn)1

[Cross-references]
- CCSD
- GlyTouCan: G32611KT
- JCGGDB: JCGG-STR000094
